Organism: Escherichia coli K-12 MG1655
Source: EcoCyc 27.1

Steps:
1. a malonyl-[acp] + H+ => an acetyl-[acp] + CO2 (EC 4.1.1)
   enzyme: malonyl-ACP decarboxylase, encoded by fabB (b2323); evidence: experimental, PMID 11502177, 5027749, 16441657. Note: Malonyl-ACP decarboxylase is an alternate reaction catalyzed by the enzyme. The only precursor required is malonyl-ACP. After decarboxylation with acetyl-ACP produced, the malonyl-ACP and acetyl-ACP are condensed using the other activity of the enzyme [PMID 5027749].
2. a malonyl-[acp] + an acetyl-[acp] + H+ => a holo-[acyl-carrier protein] + an acetoacetyl-[acp] + CO2 (EC 2.3.1.41, 2.3.1.179)
   enzyme: acetoacetyl-[acp] synthase, encoded by fabB (b2323); inhibited by iodoacetamide, cerulenin, thiolactomycin; evidence: experimental, PMID 8910376. Note: The enzyme was initially purified from E. coli B [PMID 4901371, 237914].
   enzyme: acetoacetyl-[acp] synthase, encoded by fabF (b1095); inhibited by cerulenin, thiolactomycin; evidence: experimental, PMID 237914

Genes (3): fabB, fabF, acpP

The pathway described above is: fatty acid biosynthesis initiation III

Identifier: PWY-5965
Pathway class: Fatty Acid Biosynthesis Initiation
Part of: superpathway of fatty acid biosynthesis initiation
Linked pathways: an acetoacetyl-[acp] -> fatty acid elongation -- saturated; fatty acid elongation -- saturated
Evidence: experimental

Summary:
General Background

Fatty acids are key building blocks for lipids and lipoproteins in Escherichia coli and Salmonella enterica subsp. enterica serovar Typhimurium. The overall mechanism of fatty acid biosynthesis is conserved in bacteria and eukaryotes and involves initiation and cyclic elongation stages. Intermediates of the E. coli pathway are used to form specific derivatives such as unsaturated fatty acids, the fatty acids of lipid A, and octanoyl-ACP. 

There are two basic types of fatty acid biosynthesis mechanisms. The type I system is found in mammals and lower eukaryotes. The mammalian system consists of a single gene product that contains all of the reaction centers required to produce a fatty acid, while the system of lower eukaryotes (such as yeast) consists of two genes, whose polypeptide products combine to form a multifunctional complex. Type II systems are found in bacteria, plants [PMID 15952903], parasites of the phylum Apicomplexa [PMID 17112527], and mitochondria [PMID 12882974, 12654921]. The reactions in these systems are catalyzed by a series of individual soluble proteins that are each encoded by a discrete gene, and the pathway intermediates are transferred between the enzymes as thioesters of ACP.

The best studied pathway is that of Escherichia coli K-12, from which all the enzymes have been purified and crystallized. In plants fatty acid synthesis occurs mainly in plastids of leaf mesophyll cells, seeds, and oil-accumulating fruits. Although most of the synthesis occurs in plastids, it has been shown that mitochondria are also capable of synthesizing fatty acids [PMID 14660674].

Fatty acid biosynthesis starts with an initiation sequence that produces an acetoacetyl-ACP, an activated molecule that is used for subsequent elongation reactions, which ultimately produce the final fatty acid products. This pathway describes only the initiation sequence, subsequent elongation reactions are described in the pathways fatty acid elongation -- saturated and (5Z)-dodecenoate biosynthesis I.

About This Pathway

Escherichia coli K-12 has several different routes in which it can produce acetoacetyl-ACP, using different combinations of its three β-ketoacyl-ACP synthases (KAS). KASI, KASII and KASIII are encoded by fabB, fabF and fabH respectively. In general, the fabH-encoded enzyme is responsible for the initiation of fatty acid elongation, utilizing acyl-CoA primers, while the fabB/fabF products are responsible for the subsequent rounds of elongation, condensing malonyl-ACP with different length acyl-ACPs to extend the acyl chain by two carbons [PMID 15952903, 18384517].

In this theoretical pathway malonyl-ACP that has been formed by the main initiation pathway (see fatty acid biosynthesis initiation (type II)) is decarboxylated to acetyl-ACP in a side reaction catalyzed by KASI, which then catalyzes a second reaction, condensing the acetyl-ACP with a second malonyl-ACP, forming acetoacetyl-ACP. While these activities have been demonstrated in vitro [PMID 7002930, 1551888, 8246839], it is not clear if the pathway actually plays an important role in vivo, since these enzymes are believed to be primarily responsible for elongation reactions [PMID 15952903].

Other mechanisms for fatty acid biosynthesis initiation in E. coli K-12 are described in fatty acid biosynthesis initiation (type II) and fatty acid biosynthesis initiation II.

Review: Cronan, J.E. and C.O. Rock (2008) "Biosynthesis of Membrane Lipids" EcoSal 3.6.4
